Astrocytic activation and neuroinflammatory pathways in Alzheimer’s disease (AD)
The Immuno-Glial Connectome in Alzheimer’s Disease: Integrating Central and Peripheral Inflammatory Networks. Prarthana Kalerammana Gopalakrishna, et al. Cell Mol Neurobiol. 2026 Dec;46(NA). PMC12891327, F2

Schematic representation of astrocytic activation and neuroinflammatory pathways in Alzheimer’s disease (AD). Exposure to amyloid-β (Aβ) or injury triggers reactive astrocytosis with increased GFAP, vimentin, and nestin expression, leading to neurotoxic or neuroprotective phenotypes. Activated astrocytes release nitric oxide (NO) via iNOS and monoamine oxidase-B (MAO-B), producing excessive γ-aminobutyric acid (GABA) and gliotransmitters (GABA, glutamate, ATP), disrupting neuronal signaling and impairing memory. Microglial activation, ROS generation, and NF-κB signaling further exacerbate neurodegeneration and Aβ plaque accumulation. ATP adenosine triphosphate, GABA γ-aminobutyric acid, GFAP glial fibrillary acidic protein, iNOS inducible nitric oxide synthase, MAO-B monoamine oxidase-B, NF-κB nuclear factor kappa-light-chain-enhancer of activated B cells, NO nitric oxide, ROS reactive oxygen species
